Transcription factor: TIAL1 (TIA1 cytotoxic granule associated RNA binding protein like 1)
Species: Homo sapiens
Database: HTRIdb
Content: experimentally verified transcription factor binding to human genes, grouped by technique and paper

Electrophoretic Mobility Shift Assay, PMID 9207209 (1):
- PF4 (platelet factor 4)
